Organism: Escherichia coli K-12 MG1655
Source: EcoCyc 27.1

Reactions in order:
1. GMP + H2O => guanosine + phosphate (EC 3.1.3.5; location: periplasmic space (sensu Gram-negative Bacteria), cytosol)
   enzyme: guanosine-5'-phosphate phosphohydrolase, encoded by yrfG (b3399); cofactors: Mg2+; Km GMP 1900 µM; evidence: experimental, PMID 16990279
2. guanosine + phosphate <=> α-D-ribose-1-phosphate + guanine (EC 2.4.2.15, 2.4.2.1)
   enzyme: guanosine phosphorylase, encoded by deoD (b4384); Km guanosine 20 µM; evidence: experimental, PMID 3132457, 235429
   enzyme: guanosine phosphorylase, encoded by xapA (b2407); inhibited by sulfate, Ni2+, Zn2+, Cu2+; Km 2'-deoxyguanosine 44 µM, guanosine 155 µM, α-D-ribose-1-phosphate 59 µM, guanine 4.1 µM, phosphate 760 µM; evidence: experimental, PMID 3042752, 15808857, 7007808, 7007809
   enzyme: guanosine phosphorylase, encoded by ppnP (b0391); evidence: experimental, PMID 27941785
3. H+ + H2O + guanine => ammonium + xanthine (EC 3.5.4.3)
   enzyme: guanine deaminase, encoded by guaD (b2883); cofactors: Zn2+; inhibited by o-phenanthroline; Km guanine 15 µM; evidence: experimental, PMID 10913105. Note: Enzyme activity requires a divalent cation (Zn2+ or Mn2+) [PMID 10913105].
4. xanthine + NAD+ + H2O <=> urate + NADH + H+ (EC 1.17.1.4)
   enzyme: xanthine:NAD+ oxidoreductase, encoded by xdhC (b2868) + xdhB (b2867) + xdhA (b2866); cofactors: cytidylyl molybdenum cofactor; evidence: experimental, PMID 10986234

Genes (11): yrfG, deoD, xapA, ppnP, guaD, xdhC, xdhB, xdhA, aphA, umpH, umpG

The pathway described above is: guanosine nucleotides degradation III

Identifier: PWY-6608
Pathway class: Guanosine Nucleotides Degradation
Evidence: experimental
References: PMID 10986234

Summary:
General Background

The distinction between nucleoside degradation and salvage is not always straightforward. A general rule is that degradation pathways start with the nucleotide forms and convert them to simpler forms, eventually leading to complete mineralization, while salvage pathways start with either the nucleoside or the free base form, and convert those to the nucleotide forms. 

Nucleotide recycling is achieved by a combination of both types of pathways - a nucleotide is partially degraded via a degradation pathway, but the products are shuttled into a salvage pathway rather then towards complete mineralization.

About This Pathway

This pathway begins with the nucleotide GMP which can be hydrolyzed by several enzymes to the nucleoside guanosine. Guanosine is converted to the free base guanine by the phosphorylases DeoD or XapA (EC 2.4.2.1), which also participate in pathway guanine and guanosine salvage I. However, the salvage pathway ends with the nucleotide GMP from which other guanosine nucleotides are biosynthesized, while this degradation pathway ends with urate. Guanine is converted to urate via xanthine by the enzymes guanine deaminase and a putative xanthine oxidase [PMID 10986234]. In most organisms urate is degraded further, providing the organism with carbon, nitrogen and energy. However, this does not appear to be the case in E. coli. Although radiolabeled carbon experiments have indicated the presence of a uricase activity that catalyzes the degradation of urate to S-allantoin, no such enzyme has been characterized in E. coli. Xanthine degradation does not progress past S-allantoin or allantoate and this catabolism does not suffice as a source of nitrogen under aerobic growth conditions [PMID 10986234].

Review: Jensen, K.F., G. Dandanell, B. Hove-Jensen, and M. Willemoes (2008) "Nucleotides, Nucleosides and Nucleobases" EcoSal 3.6.2
